MNXR184959: reaction in the MetaNetX namespace

Reaction: acetyl-CoA (MNXM1104266) + N-terminal L-methionyl-L-phenylalanine residue (MNXM163490) = CoA (MNXM727276)
Not balanced or not checked.
Compounds:
- acetyl-CoA (MNXM1104266; chebi:57288), C23H34N7O17P3S, charge -4, SMILES CC(=O)SCCNC(=O)CCNC(=O)[C@H](O)C(C)(C)COP(=O)([O-])OP(=O)([O-])OC[C@H]1O[C@@H](N2C=NC3=C2N=CN=C3N)[C@H](O)[C@@H]1OP(=O)([O-])[O-]
- N-terminal L-methionyl-L-phenylalanine residue (MNXM163490; chebi:133383), C14H20N2O2S*, charge 1, SMILES [*]C(=O)[C@H](CC1=CC=CC=C1)NC(=O)[C@@H]([NH3+])CCSC
- CoA (MNXM727276; chebi:57287), C21H32N7O16P3S, charge -4, SMILES CC(C)(COP(=O)([O-])OP(=O)([O-])OC[C@H]1O[C@@H](N2C=NC3=C2N=CN=C3N)[C@H](O)[C@@H]1OP(=O)([O-])[O-])[C@@H](O)C(=O)NCCC(=O)NCCS

The same reaction in each source database:
- ModelSEED rxn43094: Acetyl-CoA + L-methionyl-L-phenylalanyl-Protein = CoA + H+
